MNXR160875: Phospholipase A2 (16:1(9Z)/20:5(5Z,8Z,11Z,14Z,17Z)) (phosphatidylcholine)

Reaction: 1-16:1(9Z)-2-lysophosphatidylcholine + (5Z,8Z,11Z,14Z,17Z)-eicosapentaenoate = Phosphatidylcholine(16:1(9Z)/20:5(5Z,8Z,11Z,14Z,17Z)) + H2O
Not balanced or not checked.
Compounds:
- 1-16:1(9Z)-2-lysophosphatidylcholine (MNXM1091650; biggM:1agpc161)
- (5Z,8Z,11Z,14Z,17Z)-eicosapentaenoate (MNXM727959; chebi:58562), C20H29O2, charge -1, SMILES CC/C=C\C/C=C\C/C=C\C/C=C\C/C=C\CCCC(=O)[O-]
- Phosphatidylcholine(16:1(9Z)/20:5(5Z,8Z,11Z,14Z,17Z)) (MNXM1093744; biggM:pc1619Z205n3)
- H2O (WATER; mnx:WATER), H2O, charge 0, SMILES [H]O[H]

The same reaction in each source database:
- BiGG PLA2PC_HDE_EPA_c (Phospholipase A2 (16:1(9Z)/20:5(5Z,8Z,11Z,14Z,17Z)) (phosphatidylcholine)): H+ + Timnodonic acid C20:5, n-3 + 1-16:1(9Z)-2-lysophosphatidylcholine = H2O H2O + Phosphatidylcholine(16:1(9Z)/20:5(5Z,8Z,11Z,14Z,17Z))
